Pathway figure: BiP links TOR signaling to ER stress in Chlamydomonas
Paper: BiP links TOR signaling to ER stress in Chlamydomonas. José L. Crespo. Plant Signal Behav. 2012 Feb 1;7(2):273-275. PMC3405713

Caption: Figure 1. Control of BiP phosphorylation by the TOR pathway and ER stress in Chlamydomonas. Phosphorylation occurs at a conserved region within the peptide-binding domain (PBD) of BiP and is associated to an inactive state of the protein that can be efficiently converted into an active, dephosphorylated form in response to increased protein synthesis or specific ER stress. Regulation of BiP function by phosphorylation/dephosphorylation events is therefore coordinated with nutritional and environmental inputs via the TOR pathway and ER stress signaling components.
